One subsystem of Curated model of A. baumannii ATCC 19606 (BioModels MODEL2406250008), a genome-scale metabolic model of Acinetobacter baumannii ATCC 19606 = CIP 70.34 = JCM 6841: 1 reaction and 2 genes.

1. L-Glutamate:NADP+ oxidoreductase (deaminating), EC 1.4.1.3, 1.4.1.4, 1.4.1.13
   L-Glutamate + NADP+ + H2O → 2-Oxoglutarate + Ammonia + NADPH + H+  (cytoplasm)
   Genes: PROKKA_01509 or PROKKA_00288

Genes: PROKKA_01509, PROKKA_00288

Subsystem: Alanine, aspartate and glutamate metabolism; rn00330 Arginine and proline metabolism; rn00471 D-Glutamine and D-glutamate metabolism; rn00910 Nitrogen metabolism; rn01100 Metabolic pathways